Organism: Homo sapiens
Assembly: Heterodimer

Components:
1. CREB1 (Cyclic AMP-responsive element-binding protein 1, UniProt P16220), 1 copy
2. ATF1 (Cyclic AMP-dependent transcription factor ATF-1, UniProt P18846), 1 copy

hu.MAP: huMAP3_02585.1
Evidence: physical interaction evidence used in manual assertion (ECO:0000353); intact:EBI-10890908
References: PMID 23661758, PMID 28186491, PMID 1655749, PMID 12871976, PMID 20102225

Complex: bZIP transcription factor complex, ATF1-CREB1
Complex Portal accession: CPX-6405
Also called: ATF1-CREB1 transcription factor complex

Transcription factor complex which binds to a specific DNA consensus sequence to regulate transcription. The DNA recognition sequence depends on the composition of the bZIP dimer with the complex either binding to the preferred region of one of the partners or to a novel bZIP cognate site.

Properties: Dimerization is mediated by the basic leucine-zipper (bZIP) 60-80 amino acid domain, consisting of a highly conserved DNA binding basic region and a more diversified leucine zipper dimerization region. The latter domain adopts an alpha helical structure where leucine, or leucine-like, side chains line up on the same side of the helix and interact with the alpha helix of the leucine zipper of the other family member to enable dimer formation. DNA binding specificity appears to be linked to low-affinity binding sites which guide transcription factors to their cognate target sites.

Gene Ontology: nucleus (GO:0005634); RNA polymerase II transcription regulatory region sequence-specific DNA binding (GO:0000977); positive regulation of transcription by RNA polymerase II (GO:0045944); RNA polymerase II transcription regulator complex (GO:0090575); DNA-binding transcription activator activity, RNA polymerase II-specific (GO:0001228)